# TPCN2
Organism: Homo sapiens
Identifier: Q8NHX9
Protein name: Two pore channel protein 2

Regulation collected from pathway and interaction resources:
AR (Androgen receptor) regulates transcription of TPCN2 [HTRIdb; PMID 20610535]
Binding partners, no direction known: TPCN2 [HINT, Lit-BM-17; PMID 21903581, 30860481]

Intercellular roles and location: intracellular, ion channel, peripheral, receptor, transmembrane, transporter